Mechanism of canonical HH signal transduction in vertebrates
Roles for Hedgehog signaling in adult organ homeostasis and repair. Ralitsa Petrova, et al. Development. 2014 Sep;141(18):3445-3457. PMC4197719, F1

Mechanism of canonical HH signal transduction in vertebrates. (A) In the absence of hedgehog (HH) ligand, patched 1 (PTCH) localizes to the primary cilium where it prevents activation of smoothened (SMO), which is sequestered into endocytic vesicles (circle). Microtubule motors within the cilium form the intraflagellar transport (IFT) machinery responsible for shuttling components of the HH signaling pathway, including small amounts of the glioma-associated oncogene proteins (GLIs), in and out of the cilium. At the base of the cilium, the GLI proteins (GLI2 and GLI3) are phosphorylated by protein kinase A (PKA), casein kinase 1α (CK1) and glycogen synthase kinase 3β (GSK3β), which results in their proteolytic cleavage and removal of the C-terminal ‘activator’ domain (green), generating GLI2R and GLI3R (red), which then suppress transcription of HH target genes in the nucleus. (B) HH signaling is activated upon binding of the ligand to PTCH proteins, which leads to their exiting the cilium and SMO subsequently entering. With the help of the IFT, the GLIs accumulate in the ciliary tip and then exit the cilium as full-length transcriptional activators (GLI2A and GLI3A). GLIA isoforms translocate to the nucleus, where they induce expression of HH target genes, including the transcriptional activator Gli1. The PTCH-bound HH ligand is internalized and degraded.

Text mining of the figure suggests these Homo sapiens genes: GSK3B, GLI2, GLI3, SMO, SHH, GLI1
